Relations of Homo sapiens SULT2B1 in HumanCyc, through Pathway Commons
The pairs below are inferred automatically from reactions and complexes. Any citations are for those, not for the pair itself.

SULT2B1 catalyses a step that follows the step catalysed by ARSD [PMID 9799594, 16855051]; ARSF [PMID 9799594, 16855051]; ARSG [PMID 9799594, 16855051]; ARSJ [PMID 9799594, 16855051]; ARSK [PMID 9799594, 16855051]; ARSL [PMID 9799594, 16855051]; CYP17A1 [PMID 2268288, 8185618, 9536209, 9799594, 9931027, 10406467 and 9 more]; DHCR24 [PMID 11519011, 12145317]; DHCR7 [PMID 9465114, 9634533, 9653161, 9683613, 12145317]; PAPSS1 [PMID 2268288, 8185618, 9576487, 9668121, 9771708, 9799594 and 7 more]; PAPSS2 [PMID 2268288, 8185618, 9576487, 9668121, 9771708, 9799594 and 7 more]; STS [PMID 1606923, 9799594, 10049998, 12145317, 16054388, 16855051].
SULT2B1 catalyses a step that precedes the step catalysed by ARSD [PMID 9799594, 16855051]; ARSF [PMID 9799594, 16855051]; ARSG [PMID 9799594, 16855051]; ARSJ [PMID 9799594, 16855051]; ARSK [PMID 9799594, 16855051]; ARSL [PMID 9799594, 16855051]; BPNT1 [PMID 2268288, 8185618, 9799594, 10224133, 11416019, 11457664 and 3 more]; BPNT2 [PMID 9799594, 12145317, 16855051, 21549350]; STS [PMID 1606923, 9799594, 10049998, 12145317, 16855051].
SULT2B1 controls consumption of 3'-phosphonato-5'-adenylyl sulfate(4-) [PMID 2268288, 8185618, 9799594, 11416019, 11457664, 12145317 and 2 more]; cholesterol [PMID 9799594, 11416019, 12145317, 12730293]; dehydroepiandrosterone [PMID 2268288, 8185618, 9799594, 11457664, 16855051]; pregnenolone [PMID 9799594, 11457664, 12145317, 16855051].
SULT2B1 controls production of adenosine 3',5'-bismonophosphate(4-) [PMID 2268288, 8185618, 9799594, 11416019, 11457664, 12145317 and 2 more]; cholesterol sulfate(1-) [PMID 11416019, 12145317, 12730293]; dehydroepiandrosterone sulfate(1-) [PMID 2268288, 8185618, 9799594, 11457664, 16855051]; pregnenolone sulfate(1-) [PMID 12145317, 16855051].